A Biophysical Model of Endocannabinoid-Mediated Short Term Depression in Hippocampal Inhibition
A Biophysical Model of Endocannabinoid-Mediated Short Term Depression in Hippocampal Inhibition. Margarita Zachariou, et al. PLoS One. 2013;8(3):e58926. PMC3601106, F1

Highlighting the main factors controlling the physiology of 2-AG at post-synaptic sites of generation and release as well as pre-synaptic signalling by CB receptors in hippocampus. 2-AG is synthesised in the post-synaptic (excitatory) cell when DAG is metabolised by DGL. One of the pathways that DAG can be produced is linked to the rise of intracellular calcium concentration, which leads to the production of DAG through an as-yet-unknown pathway. The main source of intracellular calcium post-synaptically is considered to be due to depolarisation () induced entry through L-type VGCCs. A minor source of Ca is due to the leak flux from the ER. Ca exits the cytoplasm through PMCA and SERCA pumps. Once 2-AG is synthesised, it is released by a putative eCB membrane transporter and activates CB receptors, found pre-synaptically (on the inhibitory cell). This results in the splitting of the G protein heterotrimer into G and G subunits. The G subunit directly inhibits the N-type VGCCs on the pre-synaptic membrane, which puts them into a reluctant state, resulting in the inhibition of GABA neurotransmitter release. 2-AG is then returned into the cells by an as-yet-unknown eCB transporter where most of it is degraded by MGL. Post-synaptically, 2-AG undergoes oxidation by COX-2. Additional information is included in the text. 2-AG: 2-arachidonoylglycerol, COX-2: Cyclooxygenase-2, DAG: Diacylglycerol, DGL: Diacylglycerol Lipase , : Membrane Depolarisation, ER: Endoplasmic Reticulum, MGL: Monoglyceride Lipase, PLC: Phospholipase C , PMCA: plasma membrane Ca ATP-dependent pumps, VGCC: Voltage-Gated Calcium Channel, SERCA: sarco/endoplasmic reticulum Ca ATP-dependent pumps.
